Pathway figure: NADPH oxidase 4 (Nox4) deletion accelerates liver regeneration in mice
Paper: NADPH oxidase 4 (Nox4) deletion accelerates liver regeneration in mice. M. Herranz-Itúrbide, et al. Redox Biol. 2021 Apr;40:101841. PMC7823210, F7

Caption: Summary diagram. Left: After partial hepatectomy, Nox4 deleted mice show earlier liver/body weight recovery, concomitant with higher proliferation, up-regulation of Myc and down-regulation of the TGF-β pathway. Right: Primary hepatocytes from Nox4 deleted mice show higher proliferation in response to FBS, while maintaining TGF-β-induced growth inhibitory response.
